TRNA-queuosine biosynthesis in Pseudomonas fluorescens (strain ATCC BAA-477 / NRRL B-23932 / Pf-5)

Class: tRNA modification

Member: S-adenosylmethionine:tRNA ribosyltransferase-isomerase, gene queA (PFL_4975), UniProt Q4K6S8, EC 2.4.99.17
  7-aminomethyl-7-carbaguanosine(34) in tRNA + S-adenosyl-L-methionine = epoxyqueuosine(34) in tRNA + adenine + L-methionine + 2 H(+) [RHEA:32155]
  Location: Cytoplasm
  Evidence for the pathway: by sequence model
Member: NADPH-dependent 7-cyano-7-deazaguanine reductase, gene queF (PFL_1967), UniProt Q4KF97, EC 1.7.1.13
  7-aminomethyl-7-carbaguanine + 2 NADP(+) = 7-cyano-7-carbaguanine + 2 NADPH + 3 H(+) [RHEA:13409]
  Location: Cytoplasm
  Function: Catalyzes the NADPH-dependent reduction of 7-cyano-7-deazaguanine (preQ0) to 7-aminomethyl-7-deazaguanine (preQ1).
  Evidence for the pathway: by sequence model
